Proposed signaling pathway downstream of CD36 through which oxidized low-density lipoproteins (oxLDL) activate phosphodiesterase 3A (PDE3A) to suppress cyclic adenosine monophosphate (cAMP) signaling
Atherogenic lipid stress induces platelet hyperactivity through CD36-mediated hyposensitivity to prostacyclin: the role of phosphodiesterase 3A. Martin Berger, et al. Haematologica. 2020 Mar;105(3):808-819. PMC7049344, F7

Proposed signaling pathway downstream of CD36 through which oxidized low-density lipoproteins (oxLDL) activate phosphodiesterase 3A (PDE3A) to suppress cyclic adenosine monophosphate (cAMP) signaling. OxLDL binds to CD36 to activate a tyrosine kinase signaling pathway that leads to a sustained activation of PDE3A. Under these conditions cAMP is maintained at low concentrations through hydrolysis to 5′AMP (solid red line), and the activation of PKA is diminished (dashed red line). Through dis-inhibition, this pathway acts to reduce the threshold for platelet activation and promote thrombosis.

Automatic matches of the figure's words to Homo sapiens gene names (unchecked): CD36, SYK, PDE3A
Automatic matches of the figure's words to Mus musculus gene names (unchecked): Cd36, ac, Mp, Syk, Pde3a, pc, pk
